3-Hydroxy-cis,cis-muconate (cpd02307) in ModelSEED biochemistry

formula C6H4O5, charge -2, mass 156.0; SMILES O=C([O-])/C=C\C(O)=C/C(=O)[O-]; InChIKey DLKZGMNZEDNHKO-BXTBVDPRSA-L

KEGG C03676; MetaCyc 3-HYDROXY-CISCIS-MUCONATE

Formed in:
- Maleylacetate <=> 3-Hydroxy-cis,cis-muconate (rxn02746)
- O2 + Hydroxyquinol => 2 H+ + 3-Hydroxy-cis,cis-muconate (rxn02852, EC 1.13.11.37)